Calvin cycle in Prochlorococcus marinus (strain SARG / CCMP1375 / SS120)

Class: Carbohydrate biosynthesis

Member: D-fructose 1,6-bisphosphatase class 2/sedoheptulose 1,7-bisphosphatase, gene Pro_0840, UniProt Q7TVA4, EC 3.1.3.11, 3.1.3.37
  beta-D-fructose 1,6-bisphosphate + H2O = beta-D-fructose 6-phosphate + phosphate [RHEA:11064]
  D-sedoheptulose 1,7-bisphosphate + H2O = D-sedoheptulose 7-phosphate + phosphate [RHEA:17461]
  Cofactors: Mn(2+)
